MNXR145229: 6-hydroxycyclohex-1-ene-1-carbonyl CoA dehydrogenase

Reaction: NADH (MNXM10) + 6-oxocyclohex-1-ene-1-carboxyl-CoA (MNXM738179) = 6-Hydroxycyclohex-1-ene-1-carboxyl-CoA (MNXM733399) + NAD(+) (MNXM8)
Not balanced or not checked.
Compounds:
- NADH (MNXM10; chebi:57945), C21H27N7O14P2, charge -2, SMILES NC(=O)C1=CN([C@@H]2O[C@H](COP(=O)([O-])OP(=O)([O-])OC[C@H]3O[C@@H](N4C=NC5=C4N=CN=C5N)[C@H](O)[C@@H]3O)[C@@H](O)[C@H]2O)C=CC1
- 6-oxocyclohex-1-ene-1-carboxyl-CoA (MNXM738179; biggM:6occhcoa)
- 6-Hydroxycyclohex-1-ene-1-carboxyl-CoA (MNXM733399; biggM:6hch1eccoa)
- NAD(+) (MNXM8; chebi:57540), C21H26N7O14P2, charge -1, SMILES NC(=O)C1=CC=C[N+]([C@@H]2O[C@H](COP(=O)([O-])OP(=O)([O-])OC[C@H]3O[C@@H](N4C=NC5=C4N=CN=C5N)[C@H](O)[C@@H]3O)[C@@H](O)[C@H]2O)=C1
EC numbers: 1.1.1.368 (6-hydroxycyclohex-1-ene-1-carbonyl-CoA dehydrogenase)

The same reaction in each source database:
- BiGG HOCCD (6-hydroxycyclohex-1-ene-1-carbonyl CoA dehydrogenase): 5 H+ + Nicotinamide adenine dinucleotide - reduced + 6-oxocyclohex-1-ene-1-carboxyl-CoA = Nicotinamide adenine dinucleotide + 6-Hydroxycyclohex-1-ene-1-carboxyl-CoA
